Vulnibactin biosynthesis in Vibrio vulnificus (strain CMCP6)

Class: Siderophore biosynthesis

Member: Probable isochorismatase, gene venB (VV2_0838), UniProt P74965, EC 3.3.2.1
  isochorismate + H2O = (2S,3S)-2,3-dihydroxy-2,3-dihydrobenzoate + pyruvate [RHEA:11112]
  Cofactors: pantetheine 4'-phosphate
